A KEGG ortholog group

[Pathways]
Efferocytosis (map04148)

[Functional classification]
KEGG Orthology (KO) > Brite Hierarchies > Protein families: signaling and cellular processes > Lectins
Lectins > I-type lectins (Siglecs)

Name of this ortholog: sialic acid binding Ig-like lectin 10
KEGG ortholog K06749
Symbol: SIGLEC10

[Genes in model organisms]
Homo sapiens (human): SIGLEC10
Mus musculus (house mouse): Siglecg
Rattus norvegicus (rat): Siglecg

[References]
Yousef GM et al. Molecular characterization, tissue expression, and mapping of a novel Siglec-like gene (SLG2) with three splice variants. Biochem Biophys Res Commun 284:900-10 (2001) PMID:11409878
Kivi E et al. Human Siglec-10 can bind to vascular adhesion protein-1 and serves as its substrate. Blood 114:5385-92 (2009) PMID:19861682
